Pathway figure: Nanomaterials interfere with mechanisms of ion channel electrical signaling pathways
Paper: Nanomaterials as electrochemical regulators of bacterial biofilms through the modulation of extracellular electron transport and ion channels. KeYi Fang, et al. J Nanobiotechnology. 2026;24(NA). PMC13020379, F10

Caption: Nanomaterials interfere with mechanisms of ion channel electrical signaling pathways. created with BioRender. com
